Pathway: selenocysteinyl-tRNA(Sec) biosynthesis
Organism: Nocardia farcinica (strain IFM 10152)

Class: Aminoacyl-tRNA biosynthesis

Sub-pathway: L-seryl-tRNA(Sec) from L-serine and tRNA(Sec)
Step 1 of 1: Serine--tRNA ligase, gene serS (NFA_1400), UniProt Q5Z3K9, EC 6.1.1.11
  tRNA(Ser) + L-serine + ATP = L-seryl-tRNA(Ser) + AMP + diphosphate + H(+) [RHEA:12292]
  tRNA(Sec) + L-serine + ATP = L-seryl-tRNA(Sec) + AMP + diphosphate + H(+) [RHEA:42580]
  Location: Cytoplasm
  Function: Catalyzes the attachment of serine to tRNA(Ser). Is also able to aminoacylate tRNA(Sec) with serine, to form the misacylated tRNA L-seryl-tRNA(Sec), which will be further converted into selenocysteinyl-tRNA(Sec).
  Evidence for the pathway: by sequence model
